gallate 1-beta-glucosyltransferase
Rhea reaction RHEA:52840

Enzyme classification: EC 2.4.1.136, gallate 1-beta-glucosyltransferase
Equation: vanillate + UDP-alpha-D-glucose = 1-O-(4-hydroxy-3-methoxybenzoyl)-beta-D-glucose + UDP
Left side:
- vanillate: CHEBI:16632; formula C8H7O4, charge -1; SMILES COc1cc(C(=O)[O-])ccc1O
- UDP-alpha-D-glucose [UDP-α-D-glucose(2−)]: CHEBI:58885; formula C15H22N2O17P2, charge -2; SMILES O=c1ccn([C@@H]2O[C@H](COP(=O)([O-])OP(=O)([O-])O[C@H]3O[C@H](CO)[C@@H](O)[C@H](O)[C@H]3O)[C@@H](O)[C@H]2O)c(=O)[nH]1
Right side:
- 1-O-(4-hydroxy-3-methoxybenzoyl)-beta-D-glucose [1-O-vanilloyl-β-D-glucose]: CHEBI:71512; formula C14H18O9, charge 0; SMILES COc1cc(C(=O)O[C@@H]2O[C@H](CO)[C@@H](O)[C@H](O)[C@H]2O)ccc1O
- UDP [UDP(3−)]: CHEBI:58223; formula C9H11N2O12P2, charge -3; SMILES O=c1ccn([C@@H]2O[C@H](COP(=O)([O-])OP(=O)([O-])[O-])[C@@H](O)[C@H]2O)c(=O)[nH]1
Reaction SMILES (left to right): COC1=CC(C(=O)[O-])=CC=C1O.O=C1C=CN([C@@H]2O[C@H](COP(=O)([O-])OP(=O)([O-])O[C@H]3O[C@H](CO)[C@@H](O)[C@H](O)[C@H]3O)[C@@H](O)[C@H]2O)C(=O)N1>>COC1=CC(C(=O)O[C@@H]2O[C@H](CO)[C@@H](O)[C@H](O)[C@H]2O)=CC=C1O.O=C1C=CN([C@@H]2O[C@H](COP(=O)([O-])OP(=O)([O-])[O-])[C@@H](O)[C@H]2O)C(=O)N1
Status: approved, chemically balanced.

Enzymes curated in Swiss-Prot (1 proteins, 1 organisms):
- Quercus robur (English oak): UGT84A13, Gallate 1-beta-glucosyltransferase (V5LLZ9; experimental; PMID:24412325)

Literature: PMID:24412325
